Curated chemical-gene interactions, Comparative Toxicogenomics Database
Organism: Homo sapiens

The compound results in increased expression of mRNA:
- EZR (PMID 29893927)

The compound results in increased expression of protein:
- IL1B (PMID 29953848)

The compound results in increased activity of protein:
- KCNK3 (PMID 30365877)

Interactions in context:
- EGFR SNP affects the susceptibility to the compound (PMID 27206134)
- HLA-G SNP affects the susceptibility to the compound (PMID 27258892)
- IER3 SNP affects the susceptibility to the compound (PMID 27258892)
- IL22 SNP affects the susceptibility to the compound (PMID 27206134)
- KCNK3 protein mutant form results in decreased susceptibility to the compound (PMID 30365877)
- PLAU SNP affects the susceptibility to the compound (PMID 27206134)
- TRIM10 SNP affects the susceptibility to the compound (PMID 27258892)
- TRIM31 SNP affects the susceptibility to the compound (PMID 27258892)
- TRIM40 SNP affects the susceptibility to the compound (PMID 27258892)

Effects on cell and tissue processes:
- Aflatoxin B1 promotes the reaction [the compound results in increased positive regulation of DNA duplex unwinding], in Liver, Cell Line, Tumor (PMID 33164849)
- the compound results in increased positive regulation of DNA duplex unwinding, in Liver, Cell Line, Tumor (PMID 33164849)
- Vanadates promotes the reaction [the compound results in increased positive regulation of DNA duplex unwinding], in Liver, Cell Line, Tumor (PMID 33164849)

Compound: Sodium Hydroxide (MeSH D012972)
